EC 2.5.1.47: cysteine synthase

Other names: acetylserine sulfhydrylase; cysteine synthetase; O(3)-acetyl-L-serine acetate-lyase (adding hydrogen-sulfide); O-acetyl-L-serine sulfhydrylase; O-acetyl-L-serine sulfohydrolase; O-acetylserine (thiol)-lyase; O-acetylserine (thiol)-lyase A; O-acetylserine sulfhydrylase; OAS sulfhydrylase
Class: Transferases (EC 2.-.-.-) > Transferring alkyl or aryl groups, other than methyl groups (EC 2.5.-.-) > Transferring alkyl or aryl groups, other than methyl groups (EC 2.5.1.-)
Reaction catalysed:
- O-acetyl-L-serine + hydrogen sulfide = L-cysteine + acetate
Rhea reactions: O-acetyl-L-serine + hydrogen sulfide = L-cysteine + acetate (RHEA:14829)
Comments:
- Some alkyl thiols, cyanide, pyrazole and some other heterocyclic compounds can act as acceptors.
- Not identical with EC 2.5.1.51, EC 2.5.1.52 and EC 2.5.1.53.
- Formerly EC 4.2.99.8.
Cofactors recorded on its proteins: pyridoxal 5'-phosphate (76)
Pathways recorded on its proteins:
- Amino-acid biosynthesis; L-cysteine biosynthesis; L-cysteine from L-serine (63)
- Amino-acid biosynthesis; L-methionine biosynthesis via de novo pathway; L-homocysteine from O-acetyl-L-homoserine (3)

Swiss-Prot proteins (76 in 53 organisms):
- Aeropyrum pernix (strain ATCC 700893 / DSM 11879 / JCM 9820 / NBRC 100138 / K1): cysO (Q9YBL2)
- Aquifex aeolicus (strain VF5): cysM (O67507)
- Arabidopsis thaliana (Mouse-ear cress): DES1 (F4K5T2), CYSC1 (Q9S757), CYSD1 (Q9S6Z7), CYSD2 (Q9SXS7), OASA1 (P47998), OASC (Q43725), OASB (P47999)
- Aspergillus nidulans (strain FGSC A4 / ATCC 38163 / CBS 112.46 / NRRL 194 / M139) (Emericella nidulans): cysF (Q5BD67), cysB (P50867)
- Bacillus subtilis (strain 168): cysK (P37887), ytkP (O34476)
- Brassica juncea (Indian mustard) (Sinapis juncea): O23733, O23735
- Buchnera aphidicola subsp. Acyrthosiphon pisum (strain APS) (Acyrthosiphon pisum symbiotic bacterium): cysK (P57171)
- Buchnera aphidicola subsp. Schizaphis graminum (strain Sg): cysK (Q8KA48)
- Caenorhabditis elegans: cysl-1 (Q93244), cysl-2 (O45679), cysl-3 (O01592)
- Campylobacter jejuni subsp. jejuni serotype O:2 (strain ATCC 700819 / NCTC 11168): cysM (P71128)
- Capsicum annuum (Capsicum pepper): P31300
- Citrullus lanatus (Watermelon) (Citrullus vulgaris): Q43317
- Clostridium pasteurianum: cysK (P81340)
- Dictyostelium discoideum (Social amoeba): cysK (Q54CN7)
- Escherichia coli (strain K12): cysK (P0ABK5), cysM (P16703)
- Escherichia coli O157:H7: cysK (P0ABK6)
- Flavobacterium sp. (strain K3-15 / DSM ID92-509): cysK (Q59447)
- Haemophilus influenzae (strain ATCC 51907 / DSM 11121 / KW20 / Rd): cysK (P45040)
- Helicobacter pylori (strain ATCC 700392 / 26695) (Campylobacter pylori): cysM (P56067)
- Helicobacter pylori (strain J99 / ATCC 700824) (Campylobacter pylori J99): cysM (Q9ZMW6)
- Kluyveromyces lactis (strain ATCC 8585 / CBS 2359 / DSM 70799 / NBRC 1267 / NRRL Y-1140 / WM37) (Yeast) (Candida sphaerica): MET17 (Q92441)
- Mycobacterium bovis (strain ATCC BAA-935 / AF2122/97): cysK (P0A535)
- Mycobacterium leprae (strain TN): cysK (O32978)
- Mycobacterium tuberculosis (strain ATCC 25618 / H37Rv): cysK1 (P9WP55)
- Mycobacterium tuberculosis (strain CDC 1551 / Oshkosh): cysK1 (P9WP54)
- Neisseria meningitidis serogroup B (strain ATCC BAA-335 / MC58): cysK (Q7DDL5)
- Neurospora crassa (strain ATCC 24698 / 74-OR23-1A / CBS 708.71 / DSM 1257 / FGSC 987): cys-12 (Q7SHQ1), cys-17 (Q7RYW6)
- Oryza sativa subsp. japonica (Rice): RCS1 (Q9XEA6), RCS3 (Q9XEA8)
- Populus euphratica (Euphrates poplar): P84538
- Pseudomonas aeruginosa (strain ATCC 15692 / DSM 22644 / CIP 104116 / JCM 14847 / LMG 12228 / 1C / PRS 101 / PAO1): cysM (Q9I526)
- Pseudomonas syringae pv. syringae: cysM (P48028)
- Saccharomyces cerevisiae (strain ATCC 204508 / S288c) (Baker's yeast): MET17 (P06106), MCY1 (P53206), HSU1 (Q12198)
- Salmonella typhi: cysK (P0A1E4)
- Salmonella typhimurium (strain LT2 / SGSC1412 / ATCC 700720): cysK (P0A1E3), cysM (P29848)
- Schizosaccharomyces pombe (strain 972 / ATCC 24843) (Fission yeast): cys12 (P87131), cys11 (O59701)
- Sinorhizobium fredii (strain NBRC 101917 / NGR234): NGR_a00730 (P55708)
- Solanum tuberosum (Potato): PCAS-1 (Q76MX2), PCAS-2 (Q9FS29), O81155, O81154
- Spinacia oleracea (Spinach): CYSC (Q43153), CYSK (P32260), Q00834
- Staphylococcus aureus (strain COL): cysK (Q5HIG2)
- Staphylococcus aureus (strain MRSA252): cysK (Q6GJF8)
- Staphylococcus aureus (strain MSSA476): cysK (Q6GBX5)
- Staphylococcus aureus (strain MW2): cysK (P63872)
- Staphylococcus aureus (strain Mu50 / ATCC 700699): cysK (P63870)
- Staphylococcus aureus (strain N315): cysK (P63871)
- Staphylococcus epidermidis (strain ATCC 12228 / FDA PCI 1200): cysK (Q8CMT6)
- Staphylococcus epidermidis (strain ATCC 35984 / DSM 28319 / BCRC 17069 / CCUG 31568 / BM 3577 / RP62A): cysK (Q5HRP1)
- Staphylococcus haemolyticus: cysK (Q59918)
- Streptococcus pyogenes serotype M6 (strain ATCC BAA-946 / MGAS10394): cysK (Q5XAQ3)
- Streptomyces lavendulae: dcsD (D2Z027)
- Synechococcus elongatus (strain ATCC 33912 / PCC 7942 / FACHB-805) (Anacystis nidulans R2): srpG (Q59966)
- Synechocystis sp. (strain ATCC 27184 / PCC 6803 / Kazusa): cysK (P73410)
- Triticum aestivum (Wheat): CYS1 (P38076)
- Zea mays (Maize): P80608
